Curated chemical-gene interactions, Comparative Toxicogenomics Database
Organism: Homo sapiens

The compound results in increased expression of mRNA:
- AMPD3, FTH1, FTL, GCLM, HMOX1, MYC, NQO1, SEL1L3, SLC7A11, SQSTM1, TRIM16L, TXNRD1 (PMID 24211530)
- CCR7, CREM, CYTIP, NAMPT, PTGS2 (PMID 19371601)

The compound affects the expression of mRNA:
- AQP10, DHX29, GNRHR, NEXN, OR2W3, OSBP2, STC1, UBA2 (PMID 19527780)
- HSPA6, KITLG, LDHA, SLC16A4, SOCS3, TLR2 (PMID 19110044)
- CREB1, NFKB1, TNF (PMID 20385217)

The compound results in decreased expression of mRNA:
- SYNE2, TNNT2 (PMID 24211530)
- CCR2 (PMID 19371601)

The compound results in increased expression of protein:
- CD86 (PMID 19665512)

The compound results in increased secretion of protein:
- CXCL8 (PMID 18494145)

Interactions in context:
- SB 203580 affects the reaction [the compound results in increased secretion of CXCL8 protein] (PMID 18494145)

Effects on cell and tissue processes:
- the compound affects cell migration, in Langerhans Cells, Cell Line (PMID 22683935)
- the compound affects response to oxidative stress, in Bronchi, Epithelial Cells, Cell Line (PMID 24211530)

Compound: ammonium hexachloroplatinate (MeSH C018453)
